Organism: Haemophilus influenzae (strain PittEE)

Sub-pathway: AMP from ADP
Step 1 of 1: Adenylate kinase, gene adk (CGSHiEE_01255), UniProt A5UAD6, EC 2.7.4.3
  AMP + ATP = 2 ADP [RHEA:12973]
  Location: Cytoplasm
  Evidence for the pathway: by sequence model

Sub-pathway: AMP from adenine
Step 1 of 1: Adenine phosphoribosyltransferase, gene apt (CGSHiEE_03885), UniProt A5UBP3, EC 2.4.2.7
  AMP + diphosphate = 5-phospho-alpha-D-ribose 1-diphosphate + adenine [RHEA:16609]
  Location: Cytoplasm
  Evidence for the pathway: by sequence model

Pathway: AMP biosynthesis via salvage pathway (purine metabolism) in Haemophilus influenzae (strain PittEE).
